Enfortumab (USAN)
KEGG drug D11524

Properties
Formula: C6370H9860N1698O2003S46
Exact mass: 143662.9037
Mol weight: 143751.70
Type: Peptide Monoclonal antibody
Sequence: (Heavy chain) EVQLVESGGG LVQPGGSLRL SCAASGFTFS SYNMNWVRQA PGKGLEWVSY ISSSSSTIYY ADSVKGRFTI SRDNAKNSLS LQMNSLRDED TAVYYCARAY YYGMDVWGQG TTVTVSSAST KGPSVFPLAP SSKSTSGGTA ALGCLVKDYF PEPVTVSWNS GALTSGVHTF PAVLQSSGLY SLSSVVTVPS SSLGTQTYIC NVNHKPSNTK VDKRVEPKSC DKTHTCPPCP APELLGGPSV FLFPPKPKDT LMISRTPEVT CVVVDVSHED PEVKFNWYVD GVEVHNAKTK PREEQYNSTY RVVSVLTVLH QDWLNGKEYK CKVSNKALPA PIEKTISKAK GQPREPQVYT LPPSREEMTK NQVSLTCLVK GFYPSDIAVE WESNGQPENN YKTTPPVLDS DGSFFLYSKL TVDKSRWQQG NVFSCSVMHE ALHNHYTQKS LSLSPGK (Light chain) DIQMTQSPSS VSASVGDRVT ITCRASQGIS GWLAWYQQKP GKAPKFLIYA ASTLQSGVPS RFSGSGSGTD FTLTISSLQP EDFATYYCQQ ANSFPPTFGG GTKVEIKRTV AAPSVFIFPP SDEQLKSGTA SVVCLLNNFY PREAKVQWKV DNALQSGNSQ ESVTEQDSKD STYSLSSTLT LSKADYEKHK VYACEVTHQG LSSPVTKSFN RGEC (Disulfide bridge: H22-H96, H144-H200, H220-L214, H226-H'226, H229-H'229, H261-H321, H367-H425, H'22-H'96, H'144-H'200, H'220-L'214, H'261-H'321, H'367-H'425, L23-L88, L134-L194, L'23-L'88, L'134-L'194)

Efficacy
Antineoplastic

Targets
NECTIN4

Pathways of the targets
Adherens junction (hsa04520)

Classification
Target-based classification of drugs > Cell surface molecules and ligands > Other cell surface molecules > Other > NECTIN4

Comment
Treatment of cancers expressing Nectin-4

Cross-references
CAS: 1448664-46-7
PubChem: 384585500
